Cholesterol binding proteins

Organism: Plasmodium falciparum 3D7
Source: Malaria Parasite Metabolic Pathways (MPMP)

Category: Biochemistry > Lipid metabolism

Proteins in the map:
- PF3D7_1463500: fam-a protein
- PF3D7_0107500: Niemann-Pick type c1-related protein
- PF3D7_1426500: ABC transporter G family member 2
- PF3D7_1131800: oxysterol-binding protein, putative
- PF3D7_0629300: phospholipase, putative phosphatidylcholine-sterol acyltransferase, putative
- PF3D7_0113700: heat shock protein 40, type II
